ATP + dGMP = ADP + dGDP ( Purine nucleotides and Nucleosides metabolism )
Source: INOH, through Pathway Commons. Organism: Homo sapiens.
Genes (1): GUK1
Small molecules (4): 2'-deoxyguanosine 5'-monophosphate; ADP; ATP; dGDP
These relations were computed from reaction records, so a cited paper may support only one of the underlying steps. Where INOH names a whole class, such as kinases, every member is listed, tested or not.

Network:
Each of 2'-deoxyguanosine 5'-monophosphate, dGDP is consumed under control of GUK1.
2'-deoxyguanosine 5'-monophosphate is used to produce dGDP.
dGDP is used to produce 2'-deoxyguanosine 5'-monophosphate, ATP.
GUK1 controls production of 2'-deoxyguanosine 5'-monophosphate, dGDP.
ADP reacts with dGDP.